MNXR168711: reaction in the MetaNetX namespace

Reaction: 1,2-dioctanoyl-sn-glycero-3-phospho-(1D-myo-inositol-5-phosphate) + phosphate = 1,2-dioctanoyl-sn-glycero-3-phospho-(1D-myo-inositol-3,5-bisphosphate) + H2O
Mass and charge balanced.
Compounds:
- 1,2-dioctanoyl-sn-glycero-3-phospho-(1D-myo-inositol-5-phosphate) (MNXM146036; chebi:78911), C25H45O16P2, charge -3, SMILES CCCCCCCC(=O)OC[C@H](COP(=O)([O-])O[C@H]1[C@H](O)[C@@H](OP(=O)([O-])[O-])[C@H](O)[C@@H](O)[C@H]1O)OC(=O)CCCCCCC
- phosphate (MNXM9; chebi:43474), HO4P, charge -2, SMILES [H]OP(=O)([O-])[O-]
- 1,2-dioctanoyl-sn-glycero-3-phospho-(1D-myo-inositol-3,5-bisphosphate) (MNXM146757; chebi:85342), C25H44O19P3, charge -5, SMILES CCCCCCCC(=O)OC[C@H](COP(=O)([O-])O[C@@H]1[C@H](O)[C@H](OP(=O)([O-])[O-])[C@@H](O)[C@H](OP(=O)([O-])[O-])[C@H]1O)OC(=O)CCCCCCC
- H2O (WATER; mnx:WATER), H2O, charge 0, SMILES [H]O[H]

The same reaction in each source database:
- Rhea 45632: 1,2-dioctanoyl-sn-glycero-3-phospho-(1D-myo-inositol-3,5-bisphosphate) + H2O = 1,2-dioctanoyl-sn-glycero-3-phospho-(1D-myo-inositol-5-phosphate) + phosphate
